Type: protein
Organism: Homo sapiens

Targets:
1. [this protein] up-regulates AMPK (complex) by phosphorylation. PMID 15980064
2. [this protein] up-regulates the activity of [this protein] by phosphorylation at Thr287. PMID 2842767
3. [this protein] up-regulates CYLD by phosphorylation at Ser772, Ser362. PMID 24614225
4. [this protein] up-regulates the activity of CYLD by phosphorylation at Ser418. PMID 24614225
5. [this protein] up-regulates the activity of GRIN2B by phosphorylation at Ser1303. PMID 8940188
6. [this protein] up-regulates PRKAA1 by phosphorylation at Thr183; target in AMPK. PMID 15980064
7. [this protein] up-regulates the activity of RETREG1 by phosphorylation at Ser151. PMID 31930741
8. [this protein] up-regulates the activity of SCN5A by phosphorylation at Thr594, Ser571, Ser516. PMID 33410863
9. [this protein] up-regulates the activity of SCN8A by phosphorylation at Ser561, Ser641, Thr642. PMID 32611770
10. [this protein] up-regulates STAT1 by phosphorylation at Ser727. PMID 17502367
11. [this protein] down-regulates CTNNB1 by phosphorylation at Thr332, Ser552, Thr472. PMID 24117889
12. [this protein] down-regulates the activity of ETS1 by phosphorylation at Ser251, Ser285, Ser257, Ser282. PMID 12475968
13. [this protein] destabilizes GABBR1 by phosphorylation at Thr873, Ser868. PMID 37686242
14. [this protein] down-regulates GSK3A by phosphorylation at Ser21. PMID 20841359
15. [this protein] down-regulates STMN1 by phosphorylation at Ser16. PMID 9686569
16. [this protein] acts, with unknown effect, on PLCB3 by phosphorylation at Ser537. PMID 11325525

Regulator: CAMK2B
Identifier: Q13554
Protein name: Calcium/calmodulin-dependent protein kinase type II subunit beta